A human disease entry

Genes
- AFF4 (ALF transcription elongation factor 4)

Name of this disease: CHOPS syndrome
KEGG disease H01569
Category: Congenital malformation

CHOPS syndrome is a congenital disorder involving multiple abnormalities. The symptoms include cognitive impairment, coarse facies, heart defects, obesity, pulmonary involvement, short stature, and skeletal dysplasia. The gain-of-function mutations in the AFF4 gene, encoding a critical component of the super elongation complex (SEC), cause CHOPS syndrome. While CHOPS syndrome and Cornelia de Lange syndrome are clinically recognizable distinct entities there is some phenotypic overlap between these two diagnoses.

Classification
- Human diseases in ICD-11 classification > 20 Developmental anomalies > Multiple developmental anomalies or syndromes > LD2F  Syndromes with multiple structural anomalies, without predominant body system involvement

Comment
- See also H00631.

Cross-references
- ICD-11: LD2F.1Y
- OMIM: 616368

References
- Izumi K et al. Germline gain-of-function mutations in AFF4 cause a developmental syndrome functionally linking the super elongation complex and cohesin. Nat Genet 47:338-44 (2015) doi:10.1038/ng.3229
